3-trifluoromethyl-4-nitrophenol
Petromyzon marinus, Comparative Toxicogenomics Database, MeSH C003687

3-trifluoromethyl-4-nitrophenol affects the expression of mRNA:
- ATP5F1B, ATP5PB (PMID 33767757)

Interactions in context:
- ATP5F1B gene SNP affects the susceptibility to 3-trifluoromethyl-4-nitrophenol (PMID 33767757)
- ATP5PB gene SNP affects the susceptibility to 3-trifluoromethyl-4-nitrophenol (PMID 33767757)
- NDUFA9 gene SNP affects the susceptibility to 3-trifluoromethyl-4-nitrophenol (PMID 33767757)
- PLCB1 gene SNP affects the susceptibility to 3-trifluoromethyl-4-nitrophenol (PMID 33767757)

Effects on cell and tissue processes:
- [3-trifluoromethyl-4-nitrophenol affects regulation of glucose metabolic process] which affects glucose homeostasis, in Kidney (PMID 25576187)
- 3-trifluoromethyl-4-nitrophenol affects mitochondrial electron transport, NADH to ubiquinone, in Heart, Mitochondria, Heart (PMID 31855722)
- 3-trifluoromethyl-4-nitrophenol affects mitochondrial electron transport, succinate to ubiquinone, in Heart, Mitochondria, Heart (PMID 31855722)
- 3-trifluoromethyl-4-nitrophenol results in decreased oxidative phosphorylation, in Liver, Mitochondria, Liver (PMID 21172453)
- 3-trifluoromethyl-4-nitrophenol affects regulation of ATP biosynthetic process, in Brain, Mitochondria (PMID 19716611)
- 3-trifluoromethyl-4-nitrophenol affects regulation of ATP biosynthetic process, in Liver, Mitochondria, Liver (PMID 19716611)
- 3-trifluoromethyl-4-nitrophenol affects regulation of mitochondrial membrane potential, in Liver, Mitochondria, Liver (PMID 21172453)
- [3-trifluoromethyl-4-nitrophenol results in increased response to xenobiotic stimulus] which results in decreased susceptibility to 3-trifluoromethyl-4-nitrophenol (PMID 31796760)
